RHEA:22296: 2 (2E,6E,10E)-geranylgeranyl diphosphate = (1R,2R,3R)-prephytoene diphosphate + diphosphate

Participants:
- 2 x (2E,6E,10E)-geranylgeranyl diphosphate [2-trans,6-trans,10-trans-geranylgeranyl diphosphate(3−)]: CHEBI:58756; formula C20H33O7P2, charge -3; SMILES CC(C)=CCC/C(C)=C/CC/C(C)=C/CC/C(C)=C/COP(=O)([O-])OP(=O)([O-])[O-]
- (1R,2R,3R)-prephytoene diphosphate [(1R,2R,3R)-prephytoene diphosphate(3−)]: CHEBI:58011; formula C40H65O7P2, charge -3; SMILES CC(C)=CCC/C(C)=C/CC/C(C)=C/CC/C(C)=C/[C@@H]1[C@@H](COP(=O)([O-])OP(=O)([O-])[O-])[C@]1(C)CC/C=C(\C)CC/C=C(\C)CCC=C(C)C
- diphosphate [diphosphate(3−)]: CHEBI:33019; formula HO7P2, charge -3; SMILES O=P([O-])([O-])OP(=O)([O-])O
Reaction SMILES (left to right): CC(C)=CCC/C(C)=C/CC/C(C)=C/CC/C(C)=C/COP(=O)([O-])OP(=O)([O-])[O-].CC(C)=CCC/C(C)=C/CC/C(C)=C/CC/C(C)=C/COP(=O)([O-])OP(=O)([O-])[O-]>>CC(C)=CCC/C(C)=C/CC/C(C)=C/CC/C(C)=C/[C@@H]1[C@@H](COP(=O)([O-])OP(=O)([O-])[O-])[C@]1(C)CC/C=C(\C)CC/C=C(\C)CCC=C(C)C.O=P([O-])([O-])OP(=O)([O-])O
Status: approved, chemically balanced.
Cross-references: MetaCyc 2.5.1.32-RXN; KEGG R02065
Comment: RHEA:22296 part of RHEA:34475 RHEA:22296 part of RHEA:58176 RHEA:22296 part of RHEA:58936

Enzymes curated in Swiss-Prot (40 proteins, 35 organisms):
- Arabidopsis thaliana (Mouse-ear cress): PSY1, Phytoene synthase 1, chloroplastic (P37271; physiological direction left-to-right; experimental; PMID:25675505)
- Blakeslea trispora (Choanephora trispora): carRA, Bifunctional lycopene cyclase/phytoene synthase (Q67GH9; physiological direction left-to-right; experimental; PMID:15345447)
- Capsicum annuum (Capsicum pepper): PSY1, Bifunctional 15-cis-phytoene synthase, chromoplastic (P37272; physiological direction left-to-right; experimental; PMID:16578835)
- Enterobacter agglomerans (Erwinia herbicola) (Pantoea agglomerans): crtB, 15-cis-phytoene synthase (D5KXJ0; physiological direction left-to-right; experimental; PMID:12641468)
- Fusarium fujikuroi (Bakanae and foot rot disease fungus) (Gibberella fujikuroi): carRA, Bifunctional lycopene cyclase/phytoene synthase (Q8X0Z1; physiological direction left-to-right; experimental; PMID:12172798)
- Gibberella fujikuroi (strain CBS 195.34 / IMI 58289 / NRRL A-6831) (Bakanae and foot rot disease fungus) (Fusarium fujikuroi): carRA, Bifunctional lycopene cyclase/phytoene synthase (S0EQ07; physiological direction left-to-right; experimental; PMID:12172798)
- Mucor circinelloides f. lusitanicus (Mucor racemosus var. lusitanicus): CARRP, Bifunctional lycopene cyclase/phytoene synthase (Q9UUQ6; physiological direction left-to-right; experimental; PMID:10951210)
- Neurospora crassa (strain ATCC 24698 / 74-OR23-1A / CBS 708.71 / DSM 1257 / FGSC 987): al-2, Bifunctional lycopene cyclase/phytoene synthase (P37295; physiological direction left-to-right; experimental; PMID:11862485, PMID:16928467)
- Oryza sativa subsp. japonica (Rice): PSY3, Phytoene synthase 3, chloroplastic (B6UV92; physiological direction left-to-right; experimental; PMID:18326788); PSY2, Phytoene synthase 2, chloroplastic (Q2QLV9; physiological direction left-to-right; experimental; PMID:15247400); PSY1, Phytoene synthase 1, chloroplastic (Q5Z5B7; physiological direction left-to-right; experimental; PMID:15793573)
- Pantoea ananas (Erwinia uredovora): crtB, 15-cis-phytoene synthase (P21683; physiological direction left-to-right; experimental; PMID:9593819)
- Paracoccus sp. (strain N81106 / MBIC 01143) (Agrobacterium aurantiacum): crtB, 15-cis-phytoene synthase (P54975; physiological direction left-to-right; experimental; PMID:7592436)
- Phaffia rhodozyma (Yeast) (Xanthophyllomyces dendrorhous): crtYB, Bifunctional lycopene cyclase/phytoene synthase (Q7Z859; physiological direction left-to-right; experimental; PMID:10589832)
- Phycomyces blakesleeanus (strain ATCC 8743b / DSM 1359 / FGSC 10004 / NBRC 33097 / NRRL 1555): carRA, Bifunctional lycopene cyclase/phytoene synthase (Q9P854; physiological direction left-to-right; experimental; PMID:11172012)
- Synechococcus elongatus (strain ATCC 33912 / PCC 7942 / FACHB-805) (Anacystis nidulans R2): crtB, 15-cis-phytoene synthase (P37269; physiological direction left-to-right; experimental; PMID:1537409)
- Synechocystis sp. (strain ATCC 27184 / PCC 6803 / Kazusa): crtB, 15-cis-phytoene synthase (P37294; physiological direction left-to-right; experimental; PMID:8018713)
- Zea mays (Maize): PSY3, Phytoene synthase 3, chloroplastic (B0KZ40; physiological direction left-to-right; experimental; PMID:18162592); PSY1, Phytoene synthase 1, chloroplastic (P49085; physiological direction left-to-right; experimental; PMID:15247400); PSY2, Phytoene synthase 2, chloroplastic (Q6EI12; physiological direction left-to-right; experimental; PMID:15247400)
- Aspergillus niger (strain ATCC MYA-4892 / CBS 513.88 / FGSC A1513): An07g00800, Bifunctional lycopene cyclase/phytoene synthase (A2QM49; physiological direction left-to-right; by similarity)
- Aspergillus oryzae (strain ATCC 42149 / RIB 40) (Yellow koji mold): AO090020000159, Bifunctional lycopene cyclase/phytoene synthase (Q2U4X9; physiological direction left-to-right; by similarity)
- Colletotrichum graminicola (strain M1.001 / M2 / FGSC 10212) (Maize anthracnose fungus) (Glomerella graminicola): GLRG_02475, Bifunctional lycopene cyclase/phytoene synthase (E3Q717; physiological direction left-to-right; by similarity)
- Cucumis melo (Muskmelon): PSY, Phytoene synthase, chloroplastic (P49293; physiological direction left-to-right; by similarity)
- Daucus carota (Wild carrot): PSY, Phytoene synthase, chloroplastic (Q9SSU8; physiological direction left-to-right; by similarity)
- Leptosphaeria maculans (strain JN3 / isolate v23.1.3 / race Av1-4-5-6-7-8) (Blackleg fungus) (Phoma lingam): Lema_P114090.1, Bifunctional lycopene cyclase/phytoene synthase (E4ZUB5; physiological direction left-to-right; by similarity)
- Limnospira platensis (Arthrospira platensis): crtB, Phytoene synthase (O07333; physiological direction left-to-right; by similarity)
- Mycosarcoma maydis (Corn smut fungus) (Ustilago maydis): UMAG_06287, Bifunctional lycopene cyclase/phytoene synthase (Q4P0S6; physiological direction left-to-right; by similarity)
- Nannizzia gypsea (strain ATCC MYA-4604 / CBS 118893) (Arthroderma gypseum): MGYG_02096, Bifunctional lycopene cyclase/phytoene synthase (E4UPP6; physiological direction left-to-right; by similarity)
- Narcissus pseudonarcissus (Daffodil): PSY, Phytoene synthase, chloroplastic (P53797; physiological direction left-to-right; by similarity)
- Oncidium hybrid cultivar (Orchid): PSY, Phytoene synthase, chloroplastic (Q52QW5; physiological direction left-to-right; by similarity)
- Parastagonospora nodorum (strain SN15 / ATCC MYA-4574 / FGSC 10173) (Glume blotch fungus) (Phaeosphaeria nodorum): SNOG_00339, Bifunctional lycopene cyclase/phytoene synthase (Q0V6M5; physiological direction left-to-right; by similarity)
- Podospora anserina (strain S / ATCC MYA-4624 / DSM 980 / FGSC 10383) (Pleurage anserina): Pa_1_15240, Bifunctional lycopene cyclase/phytoene synthase (B2ATB0; physiological direction left-to-right; by similarity)
- Pyrenophora tritici-repentis (strain Pt-1C-BFP) (Wheat tan spot fungus) (Drechslera tritici-repentis): PTRG_07366, Bifunctional lycopene cyclase/phytoene synthase (B2WAQ3; physiological direction left-to-right; by similarity)
- Solanum lycopersicum (Tomato) (Lycopersicon esculentum): PSY1, Phytoene synthase 1, chloroplastic (P08196; physiological direction left-to-right; by similarity); PSY2, Phytoene synthase 2, chloroplastic (P37273; physiological direction left-to-right; by similarity)
- Sordaria macrospora (strain ATCC MYA-333 / DSM 997 / K(L3346) / K-hell): SMAC_01277, Bifunctional lycopene cyclase/phytoene synthase (D1Z4K7; physiological direction left-to-right; by similarity)
- Sporisorium reilianum (strain SRZ2) (Maize head smut fungus): sr13176, Bifunctional lycopene cyclase/phytoene synthase (E6ZZ11; physiological direction left-to-right; by similarity)
- Streptomyces coelicolor (strain ATCC BAA-471 / A3(2) / M145): crtB/uppS3, Bifunctional protein CrtB/UppS (Q9ACU1; physiological direction left-to-right; by similarity)
- Trichophyton verrucosum (strain HKI 0517): TRV_03236, Bifunctional lycopene cyclase/phytoene synthase (D4D802; physiological direction left-to-right; by similarity)

Literature: PMID:4819767, PMID:7896759
